# kallikrein 1
Class: enzyme
Family: S1: Chymotrypsin
Genes: human KLK1; mouse Klk1; rat Klk1

Ligands:
example 131 [WO2009133348] (inhibitor, inhibition; pIC50 9.3; human)